Ortholog: myosin-heavy-chain kinase
KEGG ortholog K08240
EC: 2.7.11.7

Functional classification:
  KEGG Orthology (KO) > Not Included in Pathway or Brite > Unclassified: metabolism > Enzymes with EC numbers
  Enzymes > 2. Transferases > 2.7  Transferring phosphorus-containing groups > 2.7.11  Protein-serine/threonine kinases > 2.7.11.7  myosin-heavy-chain kinase

Cross-references:
  GO: 0016905

References:
  Futey LM et al. Structural analysis of myosin heavy chain kinase A from Dictyostelium. Evidence for a highly divergent protein kinase domain, an amino-terminal coiled-coil domain, and a domain homologous to the beta-subunit of heterotrimeric G proteins. J Biol Chem 270:523-9 (1995) PMID:7822274
